# HSF4
Organism: Homo sapiens
Identifier: Q9ULV5
Protein name: Heat shock factor protein 4

Regulation collected from pathway and interaction resources:
MAPK1 (Mitogen-activated protein kinase 1) acts on HSF4 [HPRD, InnateDB, PhosphoPoint, PhosphoSite; PMID 16581800, 20620219, 30316871]
MAPK8 (Mitogen-activated protein kinase 8) acts on HSF4 [ELM, HPRD, PhosphoPoint; PMID 26538579, 16581800]
MAP2K6 (Dual specificity mitogen-activated protein kinase kinase 6) activates HSF4 [PhosphoSite, SIGNOR, iPTMnet; PMID 24361130]
MAPK14 (Mitogen-activated protein kinase 14) acts on HSF4 [HPRD, PhosphoPoint; PMID 16581800]
MAPK3 (Mitogen-activated protein kinase 3) acts on HSF4 [HPRD, InnateDB, PhosphoPoint, PhosphoSite; PMID 16581800]
FOXP3 (Forkhead box protein P3) regulates transcription of HSF4 [HTRIdb; PMID 20554955]
Phosphorylation at Ser298 by MAPK3 [PhosphoSite]; MAPK1 [PhosphoSite]
Phosphorylation at Thr471 by MAP2K6 [PhosphoSite, SIGNOR; PMID 24361130]
Binding partners, no direction known: DUSP26 [HPRD, InnateDB, Lit-BM-17; PMID 16581800]; HSF2 [BioGRID, HINT; PMID 21258402, 33961781]; SESTD1 [HINT, HuRI; PMID 33961781]

Intercellular roles and location: intracellular